Sodium channel protein type 5 subunit alpha (gene SCN5A, UniProt Q14524, HMDBP09086, locus 3p21); also called HH1, Sodium channel protein cardiac muscle subunit alpha, Sodium channel protein type V subunit alpha, Voltage-gated sodium channel subunit alpha Nav1.5

Organism: Homo sapiens
Location: Membrane; Multi-pass membrane protein
General function: Involved in ion channel activity
Specific function: This protein mediates the voltage-dependent sodium ion permeability of excitable membranes. Assuming opened or closed conformations in response to the voltage difference across the membrane, the protein forms a sodium-selective channel through which Na(+) ions may pass in accordance with their electrochemical gradient. It is a tetrodotoxin-resistant Na(+) channel isoform. This channel is responsible for the initial upstroke of the action potential in the electrocardiogram
Domains: Ion_trans (PF00520), Na_trans_assoc (PF06512)

Associated metabolites:
Sodium; Verapamil; Indecainide (PMID 17139284, 17016423, 11752352, 2688391, 2476626, 6206315); Ranolazine (PMID 17220471, 19077543); 3',4'-Dihydrodiol (PMID 150666, 15001403); Disopyramide (PMID 15897781, 15028073, 11196553, 11752352); Lidocaine (PMID 17445919, 16686685, 17016511, 16840798, 19088384, 20585544); Mexiletine (PMID 12123767, 12604879, 12650887, 12676070, 16168489, 11196553, 11752352); Hexylcaine (PMID 17139284, 17016423, 11752352); Dibucaine (PMID 17139284, 17016423, 12354567, 9742684, 8798723, 11752352); Carbamazepine (PMID 17139284, 17016423, 20526191, 12391287, 20643904); O-Desmethylverapamil (D-702) (PMID 15944809); Moricizine (PMID 17139284, 17016423, 12402511, 11752352); Riluzole (PMID 17139284, 17016423, 12440368, 9262334, 20590601); Prilocaine (PMID 17139284, 17016423, 11752352); Ethotoin (PMID 17139284, 17016423, 15066664, 11752352); Oxcarbazepine (PMID 17139284, 17016423, 20502724); Benzonatate (PMID 17139284, 17016423, 11752352); Cocaine (PMID 17038146, 15880981, 9876137); Quinidine (PMID 17023504, 15877619, 16138883, 16972995, 17556186, 11752352, 20685573, 9476974); Zonisamide (PMID 20025128, 18433351, 20001433, 14704463, 19948168, 15511691, 19557119); Procainamide (PMID 11839626, 10662748, 11155778, 10443304, 11225790, 11752352); Tocainide (PMID 10953551, 11752352); Propafenone (PMID 17139284, 17016423); Flecainide (PMID 10617684, 10758053, 10961955, 11307783, 11535580, 15272045, 11196553, 12601084, 11752352); Encainide (PMID 17016423, 1653123, 16751287, 9835260, 11752352); Fosphenytoin (PMID 15001403, 20298965, 15066664, 11752352); Ajmaline (PMID 18599870, 6088360, 21126620, 20870038, 20174578, 20022821); Aprindine (PMID 1660104, 1653644)

Pathways:
Acebutolol Action Pathway (SMP00296); Alprenolol Action Pathway (SMP00297); Amiodarone Action Pathway (SMP00665); Amlodipine Action Pathway (SMP00376); Arbutamine Action Pathway (SMP00664); Atenolol Action Pathway (SMP00298); Betaxolol Action Pathway (SMP00299); Bevantolol Action Pathway (SMP00668); Bisoprolol Action Pathway (SMP00300); Bopindolol Action Pathway (SMP00657); Bupranolol Action Pathway (SMP00670); Carteolol Action Pathway (SMP00658); Carvedilol Action Pathway (SMP00367); Diltiazem Action Pathway (SMP00359); Disopyramide Action Pathway (SMP00325); Dobutamine Action Pathway (SMP00662); Epinephrine Action Pathway (SMP00661); Esmolol Action Pathway (SMP00301); Felodipine Action Pathway (SMP00377); Flecainide Action Pathway (SMP00331); Fosphenytoin (Antiarrhythmic) Action Pathway (SMP00326); Fosphenytoin (Antiarrhythmic) Metabolism Pathway (SMP00618); Ibutilide Action Pathway (SMP00332); Isoprenaline Action Pathway (SMP00663); Isradipine Action Pathway (SMP00378); Labetalol Action Pathway (SMP00368); Levobunolol Action Pathway (SMP00666); Lidocaine (Antiarrhythmic) Action Pathway (SMP00328); Metipranolol Action Pathway (SMP00667); Metoprolol Action Pathway (SMP00302); Mexiletine Action Pathway (SMP00329); Muscle/Heart Contraction (SMP00588); Nadolol Action Pathway (SMP00303); Nebivolol Action Pathway (SMP00366); Nifedipine Action Pathway (SMP00379); Nimodipine Action Pathway (SMP00380); Nisoldipine Action Pathway (SMP00381); Nitrendipine Action Pathway (SMP00382); Oxprenolol Action Pathway (SMP00304); Penbutolol Action Pathway (SMP00305); Phenytoin (Antiarrhythmic) Action Pathway (SMP00327); Pindolol Action Pathway (SMP00306); Practolol Action Pathway (SMP00669); Procainamide (Antiarrhythmic) Action Pathway (SMP00324); Propranolol Action Pathway (SMP00307); Quinidine Action Pathway (SMP00323); Sotalol Action Pathway (SMP00660); Timolol Action Pathway (SMP00659); Tocainide Action Pathway (SMP00330); Verapamil Action Pathway (SMP00375)

Gene Ontology:
Component: macromolecular complex; voltage-gated sodium channel complex; sodium channel complex; cation channel complex; ion channel complex; cell part; protein complex; membrane
Function: cation channel activity; voltage-gated sodium channel activity; sodium channel activity; transporter activity; ion channel activity; ion transmembrane transporter activity; substrate-specific transmembrane transporter activity; transmembrane transporter activity
Process: transmembrane transport; establishment of localization; monovalent inorganic cation transport; sodium ion transport; cation transport; ion transport; transport

References:
PMID 15489334, PMID 16641997, PMID 10973849, PMID 11997281, PMID 16922724, PMID 15217910, PMID 15548568, PMID 19666841, PMID 16054936, PMID 1309946, PMID 12358675, PMID 14500339, PMID 12454206, PMID 16115203, PMID 19376164, PMID 19027780, PMID 7889574, PMID 8541846, PMID 7651517, PMID 9686753, PMID 9506831, PMID 10627139, PMID 9521325, PMID 10508990, PMID 10690282, PMID 10377081, PMID 10532948, PMID 10590249, PMID 10471492, PMID 10618304, PMID 10940383, PMID 10911008, PMID 11304498, PMID 11410597, PMID 11748104, PMID 11710892, PMID 11234013, PMID 12106943, PMID 11804990, PMID 11889015, PMID 11901046, PMID 11823453, PMID 12471205, PMID 12051963, PMID 12209021, PMID 12193783, PMID 12522116, PMID 12574143, PMID 12673799, PMID 12569159, PMID 14523039, PMID 15023552, PMID 15466643, PMID 15338453, PMID 15579534, PMID 16266370, PMID 15851320, PMID 16325048, PMID 16616735, PMID 17081365, PMID 18708744, PMID 17198989, PMID 18060054, PMID 18341814, PMID 18616619, PMID 18456723, PMID 18252757, PMID 18599870, PMID 18378609, PMID 18929331, PMID 18848812, PMID 18929244, PMID 18451998, PMID 18368697, PMID 18596570, PMID 19056759, PMID 19302788, PMID 19251209, PMID 19272188